Organism: Saccharomyces cerevisiae S288C
Source: CYC2008 curated catalogue

Subunits:
1. INH1
2. STF1
3. STF2

Method: Co-purification
References: PMID 6200468

Complex: mitochondrial ATPase inhibitor complex